MNXR193704: reaction in the MetaNetX namespace

Reaction: UDP-3-acetamido-2-(seryl)amino-2,3-dideoxy-alpha-D-glucuronate + L-glutamine + ATP + H2O = UDP-3-acetamido-2,3-dideoxy-2-(seryl)amino-alpha-D-glucuronamide + H(+) + ADP + L-glutamate + phosphate
Mass and charge balanced.
Compounds:
- UDP-3-acetamido-2-(seryl)amino-2,3-dideoxy-alpha-D-glucuronate (MNXM1132757; metacycM:CPD-24132), C20H29N5O19P2, charge -2, SMILES CC(=O)N[C@H]1[C@H](O)[C@@H](C(=O)[O-])O[C@H](OP(=O)([O-])OP(=O)([O-])OC[C@H]2O[C@@H](N3C=CC(=O)NC3=O)[C@H](O)[C@@H]2O)[C@@H]1NC(=O)[C@@H]([NH3+])CO
- L-glutamine (MNXM37; chebi:58359), C5H10N2O3, charge 0, SMILES NC(=O)CC[C@H]([NH3+])C(=O)[O-]
- ATP (MNXM3; chebi:30616), C10H12N5O13P3, charge -4, SMILES NC1=NC=NC2=C1N=CN2[C@@H]1O[C@H](COP(=O)([O-])OP(=O)([O-])OP(=O)([O-])[O-])[C@@H](O)[C@H]1O
- H2O (WATER; mnx:WATER), H2O, charge 0, SMILES [H]O[H]
- UDP-3-acetamido-2,3-dideoxy-2-(seryl)amino-alpha-D-glucuronamide (MNXM1132760; metacycM:CPD-24135), C20H31N6O18P2, charge -1, SMILES CC(=O)N[C@H]1[C@H](O)[C@@H](C(N)=O)O[C@H](OP(=O)([O-])OP(=O)([O-])OC[C@H]2O[C@@H](N3C=CC(=O)NC3=O)[C@H](O)[C@@H]2O)[C@@H]1NC(=O)[C@@H]([NH3+])CO
- H(+) (MNXM1; mnx:PROTON), H, charge 1, SMILES [H+]
- ADP (MNXM40333; chebi:456216), C10H12N5O10P2, charge -3, SMILES NC1=NC=NC2=C1N=CN2[C@@H]1O[C@H](COP(=O)([O-])OP(=O)([O-])[O-])[C@@H](O)[C@H]1O
- L-glutamate (MNXM741173; chebi:29985), C5H8NO4, charge -1, SMILES [NH3+][C@@H](CCC(=O)[O-])C(=O)[O-]
- phosphate (MNXM9; chebi:43474), HO4P, charge -2, SMILES [H]OP(=O)([O-])[O-]
EC numbers: 6.3.5

The same reaction in each source database:
- MetaCyc RXN-22159: UDP-3-acetamido-2-(seryl)amino-2,3-dideoxy-alpha-D-glucuronate + L-glutamine + ATP + H2O => UDP-3-acetamido-2,3-dideoxy-2-(seryl)amino-alpha-D-glucuronamide + L-glutamate + ADP + phosphate + H+
